L-leucine biosynthesis in Salmonella paratyphi C (strain RKS4594)

Class: Amino-acid biosynthesis

Sub-pathway: L-leucine from 3-methyl-2-oxobutanoate
Step 1 of 4: 2-isopropylmalate synthase, gene leuA (SPC_0122), UniProt C0Q5H1, EC 2.3.3.13
  3-methyl-2-oxobutanoate + acetyl-CoA + H2O = (2S)-2-isopropylmalate + CoA + H(+) [RHEA:21524]
  Cofactors: Mn(2+)
  Location: Cytoplasm
  Evidence for the pathway: by sequence model
